Automatic matches of the figure's words to Homo sapiens gene names (unchecked): EEF2, RUNX1T1, FUT1, MYC

Caption: Co-expression of AML1-ETO and mutant RAS is incompatible with hematopoietic stem cell (HSC) maintenance. (A) In acute myeloid leukemia (AML) patients, HSC express AML1-ETO, but this is not sufficient to cause overt disease. AML leukemic blasts represent myeloid progenitors harboring the translocation that have undergone secondary oncogenic events, including mutations in signaling pathway genes such as the K-RASG12D/+. However, prior to Di Genua et al., the molecular explanation for the lack of mutations in signaling pathway genes in the pre-leukemic stem cells was unknown. HSC (purple cells), myeloid progenitors (purple cells with pink dots). (B) Di Genua et al. generated conditional murine knock-in models expressing human AML1-ETO and K-RAS(G12D) individually or in combination: Aml1ETO/+ (purple nuclei), K-RasG12D/+ (pink nuclei), and Aml1ETO/+ K-RasG12D/+(pink and dotted nuclei), respectively, and performed competitive transplantation assays to compare wild-type and transgenic stem cell activity and measure global gene expression as indicated. (C) Model of step-wise oncogenesis in t(8;21) patients: the presence of t(8;21) in HSC results in a quiescent phenotype. Acquisition of K-RAS(G12D) occurs at later stages and results in increased proliferation. However, the double oncogenic event is not sufficient to develop overt AML, and the nature and order of acquisition of additional oncogenic events remains unknown.
Paper: Standing at odds: mutated RAS and hematopoietic stem cells. Monica Nafria, et al. Haematologica. 2019 Nov;104(11):2125-2128. PMC6821623, F1
Pathway figure: Co-expression of AML1-ETO and mutant RAS is incompatible with hematopoietic stem cell (HSC) maintenance
